# Etv6 (ets variant 6)

Organism: Mus musculus
Source: TRRUST v2
Content: regulatory links found by sentence-based text mining and checked by hand

Repressed targets (2):
- Fli1 (Fli1 proto-oncogene, ETS transcription factor): PMID 19829305
- Mmp3 (matrix metallopeptidase 3): PMID 10913166
